Biosynthesis of stechlisin B2, stechlisin C3, stechlisin D3, tensin and 2 more in Pseudomonas sp.

Organism: Pseudomonas sp. (NCBI taxon 306)
Biosynthetic class: NRPS, Type I (release by macrolactonization)
Locus: MT080808.1
Annotation: completeness complete, quality questionable.

Compounds
- stechlisin B2: C65H112N12O12, 1381.8187 Da; SMILES CCCCC[C@H](O)CC(=O)N[C@H](CC(C)C)C(=O)N[C@H](CC(=O)O)C(=O)N[C@H]1C(=O)N[C@H](CC(C)C)C(=O)N[C@H](CC(C)C)C(=O)N[C@H](CO)C(=O)N[C@@H](CC(C)C)C(=O)N[C@H](CCC(N)=O)C(=O)N[C@@H](CC(C)C)C(=O)N[C@@H]([C@@H](C)CC)C(=O)N[C@@H](CCC(=O)O)C(=O)O[C@@H]1C; structure evidence: NMR; Mass spectrometry; database ids npatlas:NPA029347
- stechlisin C3: C66H114N12O20, 1395.8316 Da; SMILES CCCCCCC[C@H](O)CC(=O)N[C@H](CC(C)C)C(=O)N[C@H](CC(=O)O)C(=O)N[C@H]1C(=O)N[C@H](CC(C)C)C(=O)N[C@H](CC(C)C)C(=O)N[C@H](CO)C(=O)N[C@@H](CC(C)C)C(=O)N[C@H](CCC(N)=O)C(=O)N[C@@H](CC(C)C)C(=O)N[C@@H](C(C)C)C(=O)N[C@@H](CCC(=O)O)C(=O)O[C@@H]1C; structure evidence: NMR; Mass spectrometry; database ids npatlas:NPA029348
- stechlisin D3: C67H116N12O20, 1409.8482 Da; SMILES CCCCCCC[C@H](O)CC(=O)N[C@H](CC(C)C)C(=O)N[C@H](CC(=O)O)C(=O)N[C@H]1C(=O)N[C@H](CC(C)C)C(=O)N[C@H](CC(C)C)C(=O)N[C@H](CO)C(=O)N[C@@H](CC(C)C)C(=O)N[C@H](CCC(N)=O)C(=O)N[C@@H](CC(C)C)C(=O)N[C@@H](CC(C)C)C(=O)N[C@@H](CCC(=O)O)C(=O)O[C@@H]1C; structure evidence: NMR; Mass spectrometry; database ids npatlas:NPA029349
- tensin: C67H116N12O20, 1409.8482 Da; SMILES CCCCCCC[C@H](O)CC(=O)N[C@H](CC(C)C)C(=O)N[C@H](CC(=O)O)C(=O)N[C@H]1C(=O)N[C@H](CC(C)C)C(=O)N[C@H](CC(C)C)C(=O)N[C@H](CO)C(=O)N[C@@H](CC(C)C)C(=O)N[C@H](CCC(N)=O)C(=O)N[C@@H](CC(C)C)C(=O)N[C@@H]([C@@H](C)CC)C(=O)N[C@@H](CCC(=O)O)C(=O)O[C@@H]1C; bioactivity: antibacterial, antifungal; structure evidence: NMR; Mass spectrometry; Chemical derivatisation; database ids npatlas:NPA011452
- stechlisin E2: C68H118N12O20, 1423.8671 Da; SMILES CCCCCCC[C@H](O)CC(=O)N[C@H](CC(C)C)C(=O)N[C@H](CCC(=O)O)C(=O)N[C@H]1C(=O)N[C@H](CC(C)C)C(=O)N[C@H](CC(C)C)C(=O)N[C@H](CO)C(=O)N[C@@H](CC(C)C)C(=O)N[C@H](CCC(N)=O)C(=O)N[C@@H](CC(C)C)C(=O)N[C@@H]([C@@H](C)CC)C(=O)N[C@@H](CCC(=O)O)C(=O)O[C@@H]1C; structure evidence: NMR; Mass spectrometry; database ids npatlas:NPA029350
- stechlisin F: C69H120N12O20, 1437.8809 Da; SMILES CCCCCCCCC[C@H](O)CC(=O)N[C@H](CC(C)C)C(=O)N[C@H](CC(=O)O)C(=O)N[C@H]1C(=O)N[C@H](CC(C)C)C(=O)N[C@H](CC(C)C)C(=O)N[C@H](CO)C(=O)N[C@@H](CC(C)C)C(=O)N[C@H](CCC(N)=O)C(=O)N[C@@H](CC(C)C)C(=O)N[C@@H]([C@@H](C)CC)C(=O)N[C@@H](CCC(=O)O)C(=O)O[C@@H]1C; bioactivity: antibacterial; structure evidence: NMR; Mass spectrometry; database ids npatlas:NPA029351

Assembly line
Module 1 on steA (NRPS type1): condensation (Starter) - adenylation selecting leucine [Structure-based inference [PMID 32822175]]
Module 2 on steA (NRPS type1): condensation (Dual) - adenylation selecting aspartic acid, glutamic acid [Structure-based inference [PMID 32822175]]
Module 3 on steB (NRPS type1): condensation (Dual) - adenylation selecting threonine [Structure-based inference [PMID 32822175]]
Module 4 on steB (NRPS type1): condensation (Dual) - adenylation selecting leucine [Structure-based inference [PMID 32822175]]
Module 5 on steB (NRPS type1): condensation (Dual) - adenylation selecting leucine [Structure-based inference [PMID 32822175]]
Module 6 on steB (NRPS type1): condensation (Dual) - adenylation selecting serine [Structure-based inference [PMID 32822175]]
Module 7 on steC (NRPS type1): condensation (Dual) - adenylation selecting leucine [Structure-based inference [PMID 32822175]]
Module 8 on steC (NRPS type1): condensation (LCL) - adenylation selecting glutamine [Structure-based inference [PMID 32822175]]
Module 9 on steC (NRPS type1): condensation (Dual) - adenylation selecting leucine [Structure-based inference [PMID 32822175]]
Module 10 on steC (NRPS type1): condensation (LCL) - adenylation selecting leucine [Structure-based inference [PMID 32822175]]
Module 11 on steC (NRPS type1): condensation (LCL) - adenylation selecting glutamic acid [Structure-based inference [PMID 32822175]]

Genes, in cluster order
- luxR (QNL34621.1): LuxR
- steA (QNL34616.1): SteA. predicted role: biosynthetic; domain order Condensation_Starter - AMP-binding - PCP - Condensation_Dual - AMP-binding - PCP
- steB (QNL34617.1): SteB. predicted role: biosynthetic; domain order Condensation_Dual - AMP-binding - PCP - Condensation_Dual - AMP-binding - PCP - Condensation_Dual - AMP-binding - PCP - Condensation_Dual - AMP-binding - PCP
- steC (QNL34618.1): SteC. predicted role: biosynthetic; domain order Condensation_Dual - AMP-binding - PCP - Condensation_LCL - AMP-binding - PCP - Condensation_Dual - AMP-binding - PCP - Condensation_LCL - AMP-binding - PCP - Condensation_LCL - AMP-binding - PCP - Thioesterase - Thioesterase
- macA (QNL34619.1): MacA. predicted role: transport
- macB2 (QNL34620.1): MacB2. predicted role: transport

References: doi:10.1021/acs.jnatprod.0c00263, doi:10.1046/j.1365-2672.2000.01201.x, PMID 32822175